Curated chemical-gene interactions, Comparative Toxicogenomics Database
Organism: Sus scrofa

The compound results in increased activity of protein:
- RYR1 (PMID 11278295)

Interactions in context:
- Dantrolene inhibits the reaction [the compound promotes the reaction [Ryanodine binds to RYR1 protein]] (PMID 11278295)
- the compound promotes the reaction [Ryanodine binds to RYR1 protein] (PMID 11278295)
- the compound promotes the reaction [Ryanodine binds to RYR1 protein mutant form] (PMID 11278295)

Compound: Strontium (MeSH D013324)
